Reaction: N(6)-(D-fructosyl)-L-lysine [side 1] = N(6)-(D-fructosyl)-L-lysine [side 2]
Mass and charge balanced. Transport between compartments.

The same reaction in each source database:
- BiGG: Fructoselysine [model boundary] = Fructoselysine [extracellular]
- BiGG: Fructoselysine [periplasm] = Fructoselysine [extracellular]
- MetaCyc: N6-(1-deoxy-D-fructos-1-yl)-L-lysine [outside] => N6-(1-deoxy-D-fructos-1-yl)-L-lysine [inside]
- Rhea: N(6)-(D-fructosyl)-L-lysine(in) = N(6)-(D-fructosyl)-L-lysine(out)
- ModelSEED: fructoselysine [inside] = fructoselysine [outside]
- ModelSEED: fructoselysine [outside] = fructoselysine [inside]

Names: Fructoselysine exchange; Fructoselysine transporter via diffusion (extracellular); fructoselysine transporter via diffusion (extracellular); FRULYStex; TRANS-RXN0-417.cp; fructoselysine transporter via diffusion

Source identifiers: BiGG EX_frulys_e, BiGG FRULYStex, MetaCyc TRANS-RXN0-417, Rhea 28454, ModelSEED rxn08534, ModelSEED rxn29171
MetaNetX MNXR99657
